PI3K/Akt signaling pathway triggers P2X7 receptor expression as a pro-survival factor of neuroblastoma cells under limiting growth conditions
PI3K/Akt signaling pathway triggers P2X7 receptor expression as a pro-survival factor of neuroblastoma cells under limiting growth conditions. Rosa Gómez-Villafuertes, et al. Sci Rep. 2015;5:18417. PMC4685307, F8

Serum starvation triggers EGF-independent activation of EGFR and, consequently, activation of PI3K/Akt pathway, resulting in Sp1 phosphorylation and induction of P2rx7 gene expression. Moreover, PKCζ activation reduces Akt phosphorylation, thereby providing a negative feedback loop to regulate Akt activity. Higher levels of P2×7R allow cell proliferation of N2a cells even in the absence of trophic support.
